EC 2.3.1.232: methanol O-anthraniloyltransferase

Reaction catalysed:
- anthraniloyl-CoA + methanol = O-methyl anthranilate + CoA
Comments:
- The enzyme from Concord grape (Vitis labrusca) is solely responsible for the production of O-methyl anthranilate, an important aroma and flavor compound in the grape.
- The enzyme has a broad substrate specificity, and can use a range of alcohols with substantial activity, the best being butanol, benzyl alcohol, iso-pentanol, octanol and 2-propanol.
- It can use benzoyl-CoA and acetyl-CoA as acyl donors with lower efficiency.
- In addition to O-methyl anthranilate, the enzyme might be responsible for the production of ethyl butanoate, methyl-3-hydroxy butanoate and ethyl-3-hydroxy butanoate, which are present in large quantities in the grapes.
- Also catalyzes EC 2.3.1.196.
Class: Transferases (EC 2.-.-.-) > Acyltransferases (EC 2.3.-.-) > Transferring groups other than amino-acyl groups (EC 2.3.1.-)
Rhea reactions: anthraniloyl-CoA + methanol = O-methyl anthranilate + CoA (RHEA:37659)

Swiss-Prot proteins (1 in 1 organisms):
- Vitis labrusca (Concord grape): AMAT (Q3ZPN4)
